Curated chemical-gene interactions, Comparative Toxicogenomics Database
Organism: Homo sapiens

The compound results in decreased activity of protein:
- CA12 (PMID 28363153)

The compound binds to protein:
- CA2 (PMID 28363153)

Interactions in context:
- the compound binds to and results in decreased activity of CA9 protein (PMID 28363153)

Compound: SLC-0111 (MeSH C000625353)
